Snd1: innate immunity interactions
Curated in InnateDB. Organism: Mus musculus.

- Eed interacts with Snd1 (physical association). coimmunoprecipitation, stem cell, embryo, PMID 24457600; affinity chromatography technology, PMID 24457600